Organism: Homo sapiens
Source: PhosphoSitePlus regulatory sites

Modified sites with a known effect (3):
- S116 phosphorylation: DSTHESLsQESESEE | function: molecular association, regulation | note: inhibits binding to ribosomal proteins and biogenesis factors associated with small (40S) and large (60S) subunits of the ribosome | PMID 35129352
- S119 phosphorylation: HESLSQEsESEEDGI | function: molecular association, regulation | note: inhibits binding to ribosomal proteins and biogenesis factors associated with small (40S) and large (60S) subunits of the ribosome | PMID 35129352
- S121 phosphorylation: SLSQESEsEEDGIHV | function: molecular association, regulation | note: inhibits binding to ribosomal proteins and biogenesis factors associated with small (40S) and large (60S) subunits of the ribosome | PMID 35129352

Protein: RPAP3 (RNA polymerase II associated protein 3)
Protein type: Unknown function
UniProt: Q9H6T3
